Reaction: Hexaglutamyl folate (THF) + L-glutamate = Heptaglutamyl folate (THF) + H2O
Mass and charge balanced.
Compounds:
- Hexaglutamyl folate (THF) (MNXM3616; biggM:6thf), C44H51N12O21, charge -7, SMILES NC1=NC2=C(NC(CNC3=CC=C(C(=O)N(C(=O)CCC(N)C(=O)[O-])[C@](C(=O)CCC(N)C(=O)[O-])(C(=O)OC(=O)CCC(N)C(=O)[O-])C(CC(=O)[O-])(C(=O)CCC(N)C(=O)[O-])C(=O)CCC(N)C(=O)[O-])C=C3)CN2)C([O-])=N1
- L-glutamate (MNXM741173; chebi:29985), C5H8NO4, charge -1, SMILES [NH3+][C@@H](CCC(=O)[O-])C(=O)[O-]
- Heptaglutamyl folate (THF) (MNXM5780; biggM:7thf), C49H57N13O24, charge -8, SMILES NC1=NC2=C(NC(CNC3=CC=C(C(=O)N(C(=O)CCC(N)C(=O)[O-])[C@](C(=O)CCC(N)C(=O)[O-])(C(=O)OC(=O)CCC(N)C(=O)[O-])C(C(=O)CCC(N)C(=O)[O-])(C(=O)CCC(N)C(=O)[O-])C(C(=O)[O-])C(=O)CCC(N)C(=O)[O-])C=C3)CN2)C([O-])=N1
- H2O (WATER; mnx:WATER), H2O, charge 0, SMILES [H]O[H]

The same reaction in each source database:
- BiGG: L-Glutamate + Hexaglutamyl folate  (THF) = H2O H2O + Heptaglutamyl folate (THF)
- BiGG: Hexaglutamyl folate  (THF) + L-Glutamate = Heptaglutamyl folate (THF) + H2O H2O

Names: Gamma-glutamyl hydrolase (7THF), extracellular; Gamma-glutamyl hydrolase (7THF), lysosomal

Source identifiers: BiGG GGH_7THFe, BiGG GGH_7THFl
MetaNetX MNXR100125
